CHAT (Homo sapiens): relations recorded in HumanCyc
These relations were computed from reaction records, so a cited paper may support only one of the underlying steps.

CHAT catalyses a step that follows the step catalysed by ABHD14B [PMID 31478652]; ACAA1 [PMID 6766863, 11330072]; ACAA2 [PMID 18371312]; ACAT1 [PMID 5725512, 17371050]; ACAT2 [PMID 10861222, 15733928]; ACHE; ACLY [PMID 1339386, 1371749, 2295639, 10861222, 22102020, 22718913 and 5 more]; ACSS1; ACSS2 [PMID 1339386, 10843999, 10861222, 12623130]; ACSS3; ALDH1B1; ALDH3A1 [PMID 6884990, 10861222, 12810727]; ALDH3B1 [PMID 6884990, 10861222, 12810727]; ALDH3B2 [PMID 6884990, 10861222, 12810727]; ALDH6A1 [PMID 1527093]; BCHE; ENPP2 [PMID 12176993]; HADHB; HMGCL [PMID 8027038]; HMGCLL1 [PMID 1339386, 22847177, 22865860]; MLYCD [PMID 10455107, 10861222]; PHOSPHO1 [PMID 1339386, 10861222, 15175005]; PLD1 [PMID 1339386, 8530346, 9140189, 9582313, 9761774, 9973503 and 4 more]; PLD2 [PMID 1339386, 8530346, 9140189, 9395408, 9582313, 9761774 and 5 more]; PLD3 [PMID 1339386, 8530346, 9140189, 9761774, 9973503, 10224668 and 2 more].
CHAT catalyses a step that follows the step catalysed by PLD4 [PMID 1339386, 8530346, 9140189, 9761774, 9973503, 10224668 and 2 more]; PLD6 [PMID 1339386, 8530346, 9140189, 9761774]; PTDSS1 [PMID 1339386, 9642289, 10861222, 19014349]; SCP2 [PMID 10706581]; SLC44A1 [PMID 1339386, 10677542, 11068039, 11698453, 14973250, 15715662]; SLC5A7 [PMID 1339386, 10861222, 11027560, 11068039, 12675135].
CHAT catalyses a step that precedes the step catalysed by AACS [PMID 1339386, 7061490, 10843999, 10861222, 12623130, 20102333 and 1 more]; ABHD14B [PMID 31478652]; ACAA1 [PMID 6766863, 11330072]; ACAA2 [PMID 18371312]; ACAT1 [PMID 5725512, 17371050]; ACAT2 [PMID 10861222, 15733928]; ACHE; ACLY [PMID 1339386, 1371749, 2295639, 10861222, 22102020, 22718913 and 5 more]; ACSBG1 [PMID 1339386, 10954726, 12975357, 16371355]; ACSBG2 [PMID 1339386, 10861222, 10954726, 12975357, 16371355, 16868315 and 1 more]; ACSF3 [PMID 21846720]; ACSL1 [PMID 1339386, 1531127, 10548543, 10861222, 15292367, 17379924 and 1 more]; ACSL3 [PMID 1339386, 1531127, 10548543, 10861222, 11889465, 12525535 and 5 more]; ACSL6 [PMID 1339386, 10548543, 15655248, 17379924, 17681178]; ACSM1 [PMID 10434065, 11470804]; ACSM3; ACSM4; ACSM5; ACSM6; ACSS1; ACSS2 [PMID 1339386, 10843999, 10861222, 12623130]; ACSS3; ALDH1B1; ALDH3A1 [PMID 6884990, 10861222, 12810727]; ALDH3B1 [PMID 6884990, 10861222, 12810727].
CHAT catalyses a step that precedes the step catalysed by ALDH3B2 [PMID 6884990, 10861222, 12810727]; ALDH6A1 [PMID 1527093, 10947204]; BCHE; BCKDHA [PMID 2365818, 3718468, 9621512]; BCKDHB [PMID 2365818, 3718468, 9621512]; CPT1A [PMID 44, 3955080, 7551818, 7977144, 8214594, 8491807 and 30 more]; CPT1B [PMID 44, 3955080, 7551818, 7977144, 8214594, 8491807 and 30 more]; CPT1C [PMID 44, 3955080, 7551818, 7977144, 8214594, 8491807 and 29 more]; CPT2 [PMID 44, 1528846, 3955080, 7551818, 7977144, 8214594 and 30 more]; DBT [PMID 2365818, 3718468, 9621512]; DHTKD1 [PMID 23141293]; DLD [PMID 2365818, 3718468, 9621512]; HADHB [PMID 7639525]; SCP2 [PMID 10706581]; SLC18A3 [PMID 1339386, 8071310, 10861222, 12827358, 15383652]; SLC27A2 [PMID 1339386, 10198260, 10479480, 10749848, 10861222, 11591435 and 7 more]; SLC27A4 [PMID 9, 2009, 10518211, 10861222, 12856180, 15653672 and 5 more]; SLC27A5 [PMID 1339386, 10479480, 10749848, 10861222, 11980911, 16357361 and 3 more].
CHAT controls consumption of acetyl-CoA(4-) [PMID 1339386, 10861222]; choline [PMID 1339386, 10861222].
CHAT controls production of acetylcholine [PMID 1339386, 10861222]; coenzyme A(4-) [PMID 1339386, 10861222].